# S-adenosyl-L-methionine:27-O-demethylrifamycin-SV 27-O-methyltransferase
KEGG reaction R06998

Equation:
S-Adenosyl-L-methionine + 27-O-Demethylrifamycin SV <=> S-Adenosyl-L-homocysteine + Rifamycin

Compounds:
- S-Adenosyl-L-methionine (C00019, C15H22N6O5S)
- S-Adenosyl-L-homocysteine (C00021, C14H20N6O5S)
- Rifamycin (C12044, C37H47NO12)
- 27-O-Demethylrifamycin SV (C14727, C36H45NO12)

Substrate-product pairs:
- S-Adenosyl-L-methionine / S-Adenosyl-L-homocysteine (RC00003)
- Rifamycin / 27-O-Demethylrifamycin SV (RC01746)

Pathways:
- Biosynthesis of ansamycins (map01051)
- Biosynthesis of secondary metabolites (map01110)

Enzymes:
- 27-O-demethylrifamycin SV methyltransferase (EC 2.1.1.315)

Orthologs:
- 27-O-demethylrifamycin SV methyltransferase (rif14, K15467)

Comment:
- Rif-orf14

Cross-references:
- RHEA: 44743
